Ortholog: AP-4 complex subunit epsilon-1
KEGG ortholog K12400
Symbol: AP4E1

[Pathways]
- Lysosome (map04142)

[Diseases]
- Hereditary spastic paraplegia (H00266)
- Familial persistent stuttering (H02897)

[Functional classification]
- KEGG Orthology (KO) > Brite Hierarchies > Protein families: genetic information processing > Membrane trafficking
- Membrane trafficking > Endosome - Golgi transport > Others > AP-4 complex

[Genes in model organisms]
- Homo sapiens (human): AP4E1
- Mus musculus (house mouse): Ap4e1
- Arabidopsis thaliana (thale cress): AT1G31730
- Rattus norvegicus (rat): Ap4e1
- Danio rerio (zebrafish): ap4e1
- Oryza sativa japonica (Japanese rice): 4324331

[Cross-references]
- TC: 9.B.278.1.5

[References]
- Boehm M et al. Functional and physical interactions of the adaptor protein complex AP-4 with ADP-ribosylation factors (ARFs). EMBO J 20:6265-76 (2001) doi:10.1093/emboj/20.22.6265
